Ortholog: secreted effector protein SptP
KEGG ortholog K13740
Symbol: sptP

Pathways:
  Bacterial invasion of epithelial cells (map05100)
  Salmonella infection (map05132)

Networks:
  Salmonella (nt06181)
  Salmonella SptP to RAC/CDC42-PAK-ERK signaling pathway (N01120)

References:
  Humphreys D et al. The Salmonella effector SptP dephosphorylates host AAA+ ATPase VCP to promote development of its intracellular replicative niche. Cell Host Microbe 5:225-33 (2009) doi:10.1016/j.chom.2009.01.010
  Stebbins CE and Galan JE. Modulation of host signaling by a bacterial mimic: structure of the Salmonella effector SptP bound to Rac1. Mol Cell 6:1449-60 (2000) doi:10.1016/S1097-2765(00)00141-6
